Organism: Staphylococcus aureus (strain N315)

Member: Glycerol-3-phosphate dehydrogenase [NAD(P)+], gene gpsA (SA1306), UniProt P64191, EC 1.1.1.94
  dihydroxyacetone phosphate + NADH + H(+) => sn-glycerol 3-phosphate + NAD(+) [RHEA:11092]
  dihydroxyacetone phosphate + NADPH + H(+) => sn-glycerol 3-phosphate + NADP(+) [RHEA:11096]
  Location: Cytoplasm
  Evidence for the pathway: by sequence model
Member: Heptaprenylglyceryl phosphate synthase, gene pcrB (SA1722), UniProt Q99SY1, EC 2.5.1.n9
  sn-glycerol 1-phosphate + all-trans-heptaprenyl diphosphate = 3-heptaprenyl-sn-glycero-1-phosphate + diphosphate [RHEA:33495]
  Cofactors: Mg(2+)
  Evidence for the pathway: by sequence model

Pathway: glycerophospholipid metabolism (membrane lipid metabolism) in Staphylococcus aureus (strain N315).
